Pathway figure: The reductive citric acid (Arnon-Buchanan) cycle as it functions in green sulfur bacteria (, )
Paper: Ecological Aspects of the Distribution of Different Autotrophic CO2 Fixation Pathways . Ivan A. Berg. Appl Environ Microbiol. 2011 Mar;77(6):1925-1936. PMC3067309, F3
Automatic matches of the figure's words to Homo sapiens gene names (unchecked): DECR1, ATP8A2, PMPCA, PAEP, PREP, PTPN22

Caption: The reductive citric acid (Arnon-Buchanan) cycle as it functions in green sulfur bacteria (, ). The pathway of acetyl-CoA assimilation to pyruvate, phosphoenolpyruvate (PEP), and oxaloacetate is shown as well. For deviations from this variant of the cycle, see the text. Enzymes: 1, ATP-citrate lyase; 2, malate dehydrogenase; 3, fumarate hydratase; 4, fumarate reductase (natural electron donor is not known); 5, succinyl-CoA synthetase; 6, ferredoxin (Fd)-dependent 2-oxoglutarate synthase; 7, isocitrate dehydrogenase; 8, aconitate hydratase; 9, Fd-dependent pyruvate synthase; 10, PEP synthase; 11, PEP carboxylase.
